tiprl (ZFIN:ZDB-GENE-040426-1611)
GO-CAM causal activity model. Organism: Danio rerio.

Annotated activities:
- tiprl has no recorded molecular function [no data found: GO_REF:0000015]
- tiprl acts causally upstream of or within negative regulation of apoptotic process [mutant phenotype: PMID 22841785]
- tiprl acts causally upstream of or within chordate embryonic development [mutant phenotype: PMID 22841785]